Automatic matches of the figure's words to Homo sapiens gene names (unchecked): PIK3CD, PIK3CA, PIK3CB, AKT3, PIK3CG, ATF1, CREB1, CREB3L1, CREB3L2, PIK3R3, PIK3R4, PIK3R6, AKT1, CREB3L4, CREB3L3, AREG, ATF2, CREM, CREB3, HCAR1, PIK3R5, AKT2, CREB5

Caption: During breast cancer progression, upregulated GPR81 is activated by extracellular lactate, which leads to PI3K/Akt pathway stimulation and the regulation of cell survival. Activation of the PI3K/Akt-CREB pathway results in increased AREG production, which AREG promotes neo-vessel formation (angiogenesis) in tumor endothelial cells and also provides a proliferative advantage to cancer cells and tumor growth.
Paper: G-protein-coupled receptor 81 promotes a malignant phenotype in breast cancer through angiogenic factor secretion. Yu Jin Lee, et al. Oncotarget. 2016 Oct 25;7(43):70898-70911. PMC5342597, Figure 7
Pathway figure: G-protein-coupled receptor 81 promotes a malignant phenotype in breast cancer through angiogenic factor secretion
